MYD88: innate immunity interactions
Curated in InnateDB. Organism: Homo sapiens.

Complex of 16 interactors (physical association). pull down, epithelial cell, embryonic kidney cell line, PMID 21827211
Complex of 3 interactors (physical association). anti tag coimmunoprecipitation, epithelial cell, colonocyte, PMID 16644730
Complex of 3 interactors (physical association). anti tag coimmunoprecipitation, epithelial cell, embryonic kidney cell line, PMID 20348427
Complex of 3 interactors (physical association). anti tag coimmunoprecipitation, epithelial cell, kidney, PMID 12150927
Complex of 3 interactors (physical association). anti tag coimmunoprecipitation, kidney cell line, PMID 16365431
Complex of 3 interactors (physical association). anti tag coimmunoprecipitation, kidney cell line, PMID 9430229
Complex of 3 interactors (physical association). x-ray crystallography, PMID 20485341; pull down, PMID 20485341
Complex of 4 interactors (physical association). anti tag coimmunoprecipitation, epithelial cell, embryonic kidney cell line, PMID 21829704
Complex of 5 interactors (physical association). anti bait coimmunoprecipitation, epithelial cell, embryonic kidney cell line, PMID 21829704
Complex of 5 interactors (physical association). anti bait coimmunoprecipitation, fibroblast, embryonic fibroblast cell line, PMID 21829704
Complex of 5 interactors (physical association). anti tag coimmunoprecipitation, epithelial cell, embryonic kidney cell line, PMID 21829704
Complex of 5 interactors (physical association). coimmunoprecipitation, embryonic kidney epithelial cell, kidney, PMID 15866876
Complex of 5 interactors (physical association). coimmunoprecipitation, epithelial cell, embryonic kidney cell line, PMID 15866876
IRAK1 interacts with MYD88 (physical association). anti bait coimmunoprecipitation, neutrophil, blood, PMID 16951367; anti tag coimmunoprecipitation, epithelial cell, embryonic kidney cell line, PMID 21903422; affinity chromatography technology, PMID 11544529; affinity chromatography technology, PMID 11960013; affinity chromatography technology, PMID 11976320; affinity chromatography technology, PMID 21903422; affinity chromatography technology, PMID 10383454; affinity chromatography technology, PMID 17920759; affinity chromatography technology, PMID 22011580; affinity chromatography technology, PMID 12538665; affinity chromatography technology, PMID 16024789; affinity chromatography technology, PMID 16461741; affinity chromatography technology, PMID 17548806; affinity chromatography technology, PMID 16951688; affinity chromatography technology, PMID 17276401; anti tag coimmunoprecipitation, PMID 21179087; anti tag coimmunoprecipitation, PMID 17567694; anti bait coimmunoprecipitation, monocyte, peripheral blood, PMID 26732763
IRAK2 interacts with MYD88 (physical association). anti tag coimmunoprecipitation, kidney cell line, PMID 9374458; anti tag coimmunoprecipitation, kidney cell line, PMID 10383454; gst pull down, PMID 12659850; coimmunoprecipitation, PMID 10383454
IRAK4 interacts with MYD88 (physical association). pull down, PMID 19167362; anti tag coimmunoprecipitation, epithelial cell, embryonic kidney cell line, PMID 20966070; affinity chromatography technology, PMID 11960013; affinity chromatography technology, PMID 22011580; affinity chromatography technology, PMID 12538665; affinity chromatography technology, PMID 17548806; anti tag coimmunoprecipitation, epithelial cell, embryonic kidney cell line, PMID 15905496; affinity chromatography technology, PMID 24735611; anti bait coimmunoprecipitation, monocyte, peripheral blood, PMID 26732763
IRF4 interacts with MYD88 (physical association). anti tag coimmunoprecipitation, embryonic kidney cell line, PMID 18188453; coimmunoprecipitation, myeloid dendritic cell, PMID 24670424; proximity ligation assay, myeloid dendritic cell, PMID 24670424; fluorescent resonance energy transfer, epithelial cell, embryonic kidney cell line, PMID 16236719; unspecified method, epithelial cell, embryonic kidney cell line, PMID 16236719; coimmunoprecipitation, epithelial cell, embryonic kidney cell line, PMID 16236719
IRF4 interacts with MYD88 (physical association; IRF4 dna). anti tag coimmunoprecipitation, embryonic kidney cell line, PMID 18188453; coimmunoprecipitation, myeloid dendritic cell, PMID 24670424; proximity ligation assay, myeloid dendritic cell, PMID 24670424; fluorescent resonance energy transfer, epithelial cell, embryonic kidney cell line, PMID 16236719; unspecified method, epithelial cell, embryonic kidney cell line, PMID 16236719; coimmunoprecipitation, epithelial cell, embryonic kidney cell line, PMID 16236719
LRRFIP2 interacts with MYD88 (physical association). anti tag coimmunoprecipitation, epithelial cell, embryonic kidney cell line, PMID 21220426; affinity chromatography technology, PMID 19265123; affinity chromatography technology, PMID 23036196
MYD88 interacts with BCL6 (transcriptional regulation). chromatin immunoprecipitation assay, B cell, ascites, PMID 19965633
MYD88 interacts with Becn1 (physical association). anti tag coimmunoprecipitation, macrophage, ascites, PMID 18772134
MYD88 interacts with EGR1 (physical association; MYD88 dna). chromatin immunoprecipitation array, monocyte, peripheral blood, PMID 19374776
MYD88 interacts with Hdac6 (physical association). anti tag coimmunoprecipitation, epithelial cell, embryonic kidney cell line, PMID 20837465
MYD88 interacts with IL1R1 (physical association). coimmunoprecipitation, epithelial cell, cervical cancer cell line, PMID 19940113; affinity chromatography technology, PMID 10854325; affinity chromatography technology, PMID 9374458; affinity chromatography technology, PMID 9575168; affinity chromatography technology, PMID 22904187; affinity chromatography technology, PMID 12609980; anti tag coimmunoprecipitation, epithelial cell, embryonic kidney cell line, PMID 15905496; affinity chromatography technology, PMID 24735611
MYD88 interacts with IRF3 (physical association). anti tag coimmunoprecipitation, epithelial cell, embryonic kidney cell line, PMID 21248248
MYD88 interacts with IRF7 (physical association). anti tag coimmunoprecipitation, kidney cell line, PMID 18924132; affinity chromatography technology, PMID 16484229; affinity chromatography technology, PMID 15361868
MYD88 interacts with SIAH1 (physical association). coimmunoprecipitation, epithelial cell, embryonic kidney cell line, PMID 21988832; affinity chromatography technology, PMID 21988832
MYD88 interacts with SMAD3 (physical association). coimmunoprecipitation, epithelial cell, embryonic kidney cell line, PMID 21988832; affinity chromatography technology, PMID 21988832
MYD88 interacts with SPOP (physical association). pull down, epithelial cell, embryonic kidney cell line, PMID 21988832; coimmunoprecipitation, epithelial cell, embryonic kidney cell line, PMID 21988832; affinity chromatography technology, PMID 21988832
MYD88 interacts with Sqstm1 (physical association). anti tag coimmunoprecipitation, epithelial cell, embryonic kidney cell line, PMID 20837465
MYD88 interacts with TBC1D27 (physical association). anti bait coimmunoprecipitation, naive B cell, polymorphonuclear cell, PMID 20676093
MYD88 interacts with TIRAP (physical association). anti tag coimmunoprecipitation, PMID 17583698; pull down, PMID 19506249; affinity chromatography technology, PMID 20048342; anti tag coimmunoprecipitation, epithelial cell, embryonic kidney cell line, PMID 21873236; affinity chromatography technology, PMID 11544529; pull down, PMID 17583698; anti tag coimmunoprecipitation, fibroblast, embryonic kidney cell line, PMID 24265315; pull down, PMID 22673208
MYD88 interacts with TLR3 (physical association). anti tag coimmunoprecipitation, epithelial cell, embryonic kidney cell line, PMID 27979975
MYD88 interacts with TLR5 (physical association). anti tag coimmunoprecipitation, PMID 17583698; anti tag coimmunoprecipitation, epithelial cell, colon, PMID 20855887
MYD88 interacts with TLR9 (physical association). coimmunoprecipitation, epithelial cell, embryonic kidney cell line, PMID 17417641; affinity chromatography technology, PMID 21911421
MYD88 interacts with TLR9 (physical association). unspecified method, PMID 15107846; two hybrid, PMID 15107846
MYD88 interacts with TNFRSF13B (physical association). pull down, B cell, B-lymphoma cell line, PMID 20676093; anti bait coimmunoprecipitation, B cell, B-lymphoma cell line, PMID 20676093; anti tag coimmunoprecipitation, epithelial cell, embryonic kidney cell line, PMID 20676093; affinity chromatography technology, PMID 20676093
MYD88 interacts with TXN (physical association). pull down, epithelial cell, embryonic kidney cell line, PMID 21988832; coimmunoprecipitation, epithelial cell, embryonic kidney cell line, PMID 21988832; affinity chromatography technology, PMID 21988832
MYD88 interacts with USP7 (physical association). coimmunoprecipitation, epithelial cell, embryonic kidney cell line, PMID 21988832; affinity chromatography technology, PMID 21988832
MYD88 physically associates with MYD88 (physical association). anti tag coimmunoprecipitation, epithelial cell, embryonic kidney cell line, PMID 20966070; fluorescent resonance energy transfer, epithelial cell, embryonic kidney cell line, PMID 21325272; affinity chromatography technology, PMID 9575168; affinity chromatography technology, PMID 17548806; two hybrid, PMID 21516116
MYD88 physically interacts with Akt1 (physical interaction). anti tag coimmunoprecipitation, kidney cell line, PMID 12906710
MYD88 physically interacts with BTK (physical interaction). anti tag coimmunoprecipitation, kidney cell line, PMID 12724322
MYD88 physically interacts with FADD (physical interaction). anti tag coimmunoprecipitation, kidney cell line, PMID 17785432; coimmunoprecipitation, endothelial cell, microvascular endothelial cell, PMID 17785432; two hybrid, PMID 21988832
MYD88 physically interacts with IL1R1 (physical interaction). coimmunoprecipitation, kidney cell line, PMID 16286016; gst pull down, PMID 12659850; coimmunoprecipitation, kidney cell line, PMID 12609980; coimmunoprecipitation, epithelial cell, breast adenocarcinoma cell line, PMID 16354686
MYD88 physically interacts with IL1RAP (physical interaction). anti tag coimmunoprecipitation, kidney cell line, PMID 9374458; anti tag coimmunoprecipitation, kidney cell line, PMID 15849357; anti tag coimmunoprecipitation, kidney cell line, PMID 13679373
MYD88 physically interacts with IRAK1 (physical interaction). anti tag coimmunoprecipitation, fibroblast, osteosarcoma cell line, PMID 16024789; anti tag coimmunoprecipitation, kidney cell line, PMID 12538665; coimmunoprecipitation, monocyte, peripheral blood, PMID 17228323; anti tag coimmunoprecipitation, kidney cell line, PMID 17276401; coimmunoprecipitation, kidney cell line, PMID 11976320; coimmunoprecipitation, endothelial cell, microvascular endothelial cell, PMID 17785432; coimmunoprecipitation, PMID 10383454
MYD88 physically interacts with IRAK3 (physical interaction). anti tag coimmunoprecipitation, kidney cell line, PMID 10383454; anti tag coimmunoprecipitation, epithelial cell, kidney, PMID 12150927; coimmunoprecipitation, PMID 10383454
MYD88 physically interacts with IRAK4 (physical interaction). two hybrid, PMID 12860405; coimmunoprecipitation, kidney cell line, PMID 15084582; coimmunoprecipitation, kidney cell line, PMID 17486091; anti tag coimmunoprecipitation, kidney cell line, PMID 11960013; x-ray crystallography, PMID 20485341; protein complementation assay, PMID 18221795; two hybrid, PMID 12538665; pull down, PMID 20485341
MYD88 physically interacts with IRF1 (physical interaction). fluorescent resonance energy transfer, kidney cell line, PMID 17018642; anti tag coimmunoprecipitation, kidney cell line, PMID 17018642
MYD88 physically interacts with IRF5 (physical interaction). fluorescent resonance energy transfer, kidney cell line, PMID 17018642; fluorescent resonance energy transfer, PMID 15665823
MYD88 physically interacts with IRF7 (physical interaction). coimmunoprecipitation, kidney cell line, PMID 16484229; fluorescent resonance energy transfer, kidney cell line, PMID 17018642; two hybrid, PMID 15361868; anti tag coimmunoprecipitation, kidney cell line, PMID 15361868; fluorescent resonance energy transfer, kidney cell line, PMID 15361868
MYD88 physically interacts with Il1rap (physical interaction). anti tag coimmunoprecipitation, kidney cell line, PMID 11880380
MYD88 physically interacts with MAL (physical interaction). pull down, PMID 22485159; two hybrid, PMID 21988832
MYD88 physically interacts with MYD88 (physical interaction). coimmunoprecipitation, monocyte, peripheral blood, PMID 17228323; two hybrid, PMID 11544529; two hybrid, PMID 16482509; two hybrid, PMID 9575168; two hybrid, PMID 21988832
MYD88 physically interacts with PELI1 (physical interaction). anti tag coimmunoprecipitation, kidney cell line, PMID 16951688
MYD88 physically interacts with Rac1 (physical interaction). anti tag coimmunoprecipitation, T cell, T-cell lymphoma cell, PMID 11416133
MYD88 physically interacts with SYK (physical interaction). coimmunoprecipitation, monocyte, peripheral blood, PMID 17228323
MYD88 physically interacts with TBC1D27 (physical interaction). pull down, PMID 20676093
MYD88 physically interacts with TIRAP (physical interaction). anti tag coimmunoprecipitation, kidney cell line, PMID 11526399; anti tag coimmunoprecipitation, kidney cell line, PMID 12888566; gst pull down, PMID 12888566; anti tag coimmunoprecipitation, kidney cell line, PMID 11544529; two hybrid, PMID 11544529; protein complementation assay, PMID 17258210; protein complementation assay, PMID 18221795; protein complementation assay, PMID 20048342
MYD88 physically interacts with TLR2 (physical interaction). two hybrid, PMID 16482509; coimmunoprecipitation, epithelial cell, epidermis, PMID 17126326; anti tag coimmunoprecipitation, kidney cell line, PMID 16893894; two hybrid, PMID 15107846
MYD88 physically interacts with TLR3 (physical interaction). gst pull down, PMID 12646618; pull down, PMID 12646618
MYD88 physically interacts with TLR4 (physical interaction). coimmunoprecipitation, monocyte, peripheral blood, PMID 17228323; anti tag coimmunoprecipitation, kidney cell line, PMID 12888566; gst pull down, PMID 12888566; anti tag coimmunoprecipitation, kidney cell line, PMID 15728506; coimmunoprecipitation, epithelial cell, epidermis, PMID 17126326; anti tag coimmunoprecipitation, kidney cell line, PMID 9625770; gst pull down, kidney cell line, PMID 12646618; protein complementation assay, PMID 20048342; protein complementation assay, PMID 18221795; two hybrid, PMID 15107846; pull down, PMID 12646618
MYD88 physically interacts with TLR5 (physical interaction). anti tag coimmunoprecipitation, epithelial cell, colon, PMID 16644730; two hybrid, PMID 16482509; two hybrid, PMID 15107846
MYD88 physically interacts with TLR7 (physical interaction). two hybrid, PMID 16482509; two hybrid, PMID 21988832
MYD88 physically interacts with TLR8 (physical interaction). two hybrid, PMID 16482509
MYD88 physically interacts with TNFRSF13B (physical interaction). pull down, PMID 20676093
MYD88 physically interacts with TRAF6 (physical interaction). anti tag coimmunoprecipitation, epithelial cell, gastric cancer cell line, PMID 16517750
MYD88 physically interacts with TRIP6 (physical interaction). flag tag coimmunoprecipitation, PMID 15657077
PIK3R1 physically interacts with MYD88 (physical interaction). coimmunoprecipitation, epithelial cell, colon, PMID 16644730; anti tag coimmunoprecipitation, epithelial cell, colon, PMID 16644730
RAC1 physically interacts with MYD88 (physical interaction). anti tag coimmunoprecipitation, kidney cell line, PMID 11416133; pull down, PMID 11416133
SIGIRR interacts with MYD88 (physical association). coimmunoprecipitation, epithelial cell, lung cancer cell line, PMID 20364327
SIGIRR physically interacts with MYD88 (physical interaction). coimmunoprecipitation, kidney cell line, PMID 15866876
STAP2 physically interacts with MYD88 (physical interaction). anti tag coimmunoprecipitation, kidney cell line, PMID 16365431; pull down, PMID 16365431
TICAM2 interacts with MYD88 (physical association). anti tag coimmunoprecipitation, fibroblast, embryonic kidney cell line, PMID 24265315; pull down, PMID 22685567; coimmunoprecipitation, epithelial cell, embryonic kidney cell line, PMID 22685567
TLR1 interacts with MYD88 (physical association). two hybrid, PMID 19717524; affinity chromatography technology, epithelial cell, embryonic kidney cell line, PMID 19717524; pull down, PMID 22673208
TLR10 physically interacts with MYD88 (physical interaction). anti tag coimmunoprecipitation, kidney cell line, PMID 15728506
TLR2 interacts with MYD88 (physical association). anti bait coimmunoprecipitation, PMID 17126326; two hybrid, PMID 19717524; affinity chromatography technology, epithelial cell, embryonic kidney cell line, PMID 19717524; pull down, PMID 22673208; coimmunoprecipitation, epithelial cell, embryonic kidney cell line, PMID 22673208
TLR4 interacts with MYD88 (physical association). anti bait coimmunoprecipitation, PMID 17126326; two hybrid, PMID 19717524; affinity chromatography technology, epithelial cell, embryonic kidney cell line, PMID 19717524; affinity chromatography technology, PMID 17258210; affinity chromatography technology, PMID 10952994; affinity chromatography technology, PMID 21911421
TLR6 interacts with MYD88 (physical association). two hybrid, PMID 19717524; affinity chromatography technology, epithelial cell, embryonic kidney cell line, PMID 19717524